1-octadecanoyl-2-(4Z,7Z,10Z,13Z,16Z,19Z-docosahexaenoyl)-sn-glycero-3-phosphate (cpd40814) in ModelSEED biochemistry

formula C43H71O8P, charge -2; SMILES CC/C=C\C/C=C\C/C=C\C/C=C\C/C=C\C/C=C\CCC(=O)O[C@H](COC(=O)CCCCCCCCCCCCCCCCC)COP(=O)([O-])[O-]; InChIKey SFHGEOGVGJYLEK-USQBYQOHSA-L

Synonyms: (2R)-2-[(4Z,7Z,10Z,13Z,16Z,19Z)-docosa-4,7,10,13,16,19-hexaenoyloxy]-3-(octadecanoyloxy)propyl phosphate; (2R)-2-[(4Z,7Z,10Z,13Z,16Z,19Z)-docosa-4,7,10,13,16,19-hexaenoyloxy]-3-(stearoyloxy)propyl phosphate; 1-octadecanoyl-2-(4Z,7Z,10Z,13Z,16Z,19Z)-docosahexaenoyl-sn-glycero-3-phosphate(2-); PA 18:0/22:6(omega-3)(2-)

ChEBI 77130

Formed in:
- ATP + 1-octadecanoyl-2-(4Z,7Z,10Z,13Z,16Z,19Z-docosahexaenoyl)-sn-glycerol <=> ADP + H+ + 1-octadecanoyl-2-(4Z,7Z,10Z,13Z,16Z,19Z-docosahexaenoyl)-sn-glycero-3-phosphate (rxn51156)
- (4Z,7Z,10Z,13Z,16Z,19Z)-Docosahexaenoyl-CoA + 1-octadecanoyl-sn-glycerol 3-phosphate <=> CoA + 1-octadecanoyl-2-(4Z,7Z,10Z,13Z,16Z,19Z-docosahexaenoyl)-sn-glycero-3-phosphate (rxn53868)
Consumed in:
- H2O + 1-octadecanoyl-2-(4Z,7Z,10Z,13Z,16Z,19Z-docosahexaenoyl)-sn-glycero-3-phosphate => Phosphate + 1-octadecanoyl-2-(4Z,7Z,10Z,13Z,16Z,19Z-docosahexaenoyl)-sn-glycerol (rxn51699)
- CTP + H+ + 1-octadecanoyl-2-(4Z,7Z,10Z,13Z,16Z,19Z-docosahexaenoyl)-sn-glycero-3-phosphate <=> PPi + 1-octadecanoyl-2-(4Z,7Z,10Z,13Z,16Z,19Z-docosahexaenoyl)-sn-glycero-3-cytidine-5'-diphosphate (rxn52135)